Organism: Bacillus subtilis 168
Source: DBTBS 4.1

Genes; Synonyms; Direction; Genome position; function, COG ID and conserved groups, where given
spoIIGA; +; 1603779..1604708
sigE; spoIIGB; +; 1604771..1605490; COG1191K; sigE-BAC
sigG; spoIIIG; +; 1605630..1606412; COG1191K; sigG-BAC
Operon evidence: promoter probe vectors; integrational plasmids; lacZ transcriptional fusions
Reference: Masuda ES, et al. (1988), Sun DX, et al. (1991), Kenney TJ & Moran CP Jr (1987)
Comments:
Binding factor
Regulation; Location; Absolute position; Binding seq.(cis-element); Experimental evidence
SigA; Promoter; -49:+19; 1603685..1603752; TCAACATTAATTGACAGACTTTCCCACAGAGCTTGCTTTATACTTATGAAGCAAGAAGGGGAACAGCG
Kenney TJ, et al. (1989): PE
Spo0A; Positive; -100:-86; 1603634..1603648; ATACTTCCTCGACAA
Baldus JM, et al. (1994): SDM RO FT Fujita M, et al. (2005): RG OV GS
Spo0A; Positive; -85:-70; 1603649..1603664; ATTAAGCAGATTTCCC
Baldus JM, et al. (1994): SDM RO FT Fujita M, et al. (2005): RG OV GS
Spo0A; Positive; -55:-38; 1603679..1603696; TTCCTCTCAACATTAATT
Baldus JM, et al. (1994): SDM RO FT Fujita M, et al. (2005): RG OV GS
Spo0A; Positive; -41:-24; 1603693..1603710; AATTGACAGACTTTCCCA
Baldus JM, et al. (1994): SDM RO FT Fujita M, et al. (2005): RG OV GS
RsfA; Positive; ND; ND; ND
Juan Wu L, et al. (2000): RG DB
SigF; Promoter; -40:+13; 1605560..1605612; GCAGTGCATATTTTTCCCACCCAAGGAGATACTTAACGTTGTACAGCAGCTCC
Sun DX, et al. (1991): PE RG
SigG; Promoter; -40:+19; 1605560..1605618; GCAGTGCATATTTTTCCCACCCAAGGAGATACTTAACGTTGTACAGCAGCTCCTGTAGG
Sun DX, et al. (1991): PE RG
SpoVT; Negative; ND; ND; ND
Bagyan I, et al. (1996): DB
Terminator sequence; Absolute position; Position from stop codon; Free energy [kcal/mol]
Downstream of
GAAAAGCCTTTAAAACGATGTTGTTTTAAAGGCTTTTCTATTGATTAT >>>>>>>>>>>> <<<<<<<<<<<<
sigG

Regulated operon: spoIIGA-sigE-sigG
